Automatic matches of the figure's words to Homo sapiens gene names (unchecked): HK1, HK2, HK3, GCK, PFKM, PFKL, PFKP, GAPDHS, GAPDH, PGAM2, PGAM1, LDHA, LDHB, LDHC, TPI1, PCK1, SLC2A1, SLC2A2, SLC2A3, SLC2A4, SLC2A5, GPI, FBP1, FBP2, ALDOA, ALDOB, ALDOC, PGK1, PGK2, ENO1, ENO3, ENO2, MDH1, MPC1, MPC2, PC, PDHA1, PDHA2, PDHB, DLAT, DLD, PDHX, GOT2, MDH2

Caption: Expression protein profile encoding enzymes in glycolysis and gluconeogenesis pathway. KEGG key: EC 4.1.2.13: Fructose-bisphosphate aldolase (ALDOB); EC 5.3.1.1: Triosephosphate isomerase (TPI); EC 1.2.1.12: Glyceraldehyde-3-phosphate dehydrogenase (GAPDH); EC 5.4.2.4: Phosphoglycerate mutase (PGAM); Alpha-enolase (ENO1); EC 4.2.1.11 Beta-enolase (ENO3); EC 2.7.1.40 Pyruvate Kinase (PKM); EC 1.1.1.27 L-lactate dehydrogenase (LDH).
Paper: Feedlot diets containing different starch levels and additives change the cecal proteome involved in cattle’s energy metabolism and inflammatory response. Leone Campos Rocha, et al. Sci Rep. 2022;12:5691. PMC8983758, F2
Pathway figure: Feedlot diets containing different starch levels and additives change the cecal proteome involved in cattle’s energy metabolism and inflammatory response
